A drug

Properties:
* Formula: C12H18Cl2N2O. HCl
* Exact mass: 312.0563
* Mol weight: 313.65

Efficacy:
* Bronchodilator, Overactive bladder agent, beta2-Adrenergic receptor agonist

Targets:
* ADRB2

Pathways of the targets:
* Calcium signaling pathway (hsa04020)
* cAMP signaling pathway (hsa04024)
* Neuroactive ligand-receptor interaction (hsa04080)

Class:
* Cardiovascular agent
* DG01456  Adrenergic receptor agonist
* DG01455  beta-Adrenergic receptor agonist
* DG01452  beta2-Adrenergic receptor agonist

This drug is Clenbuterol hydrochloride (JAN/USP).
KEGG drug D01360
Also called: Spiropent (TN)

Classification:
* Anatomical Therapeutic Chemical (ATC) classification > R RESPIRATORY SYSTEM > R03 DRUGS FOR OBSTRUCTIVE AIRWAY DISEASES > R03A ADRENERGICS, INHALANTS > R03AC Selective beta-2-adrenoreceptor agonists > R03AC14 Clenbuterol
* Anatomical Therapeutic Chemical (ATC) classification > R RESPIRATORY SYSTEM > R03 DRUGS FOR OBSTRUCTIVE AIRWAY DISEASES > R03C ADRENERGICS FOR SYSTEMIC USE > R03CC Selective beta-2-adrenoreceptor agonists > R03CC13 Clenbuterol
* Therapeutic category of drugs in Japan > 2  Agents affecting individual organs > 22  Respiratory organ agents > 225  Bronchodilators > 2259  Others
* Therapeutic category of drugs in Japan > 2  Agents affecting individual organs > 25  Urogenital and anal organ agents > 259  Miscellaneous > 2590  Miscellaneous
* Drug groups > Cardiovascular agent > DG01456  Adrenergic receptor agonist > DG01455  beta-Adrenergic receptor agonist > DG01452  beta2-Adrenergic receptor agonist > DG01053  Clenbuterol
* Target-based classification of drugs > G Protein-coupled receptors > Rhodopsin family > Adrenaline > ADRB2

Comment:
* Phenethylamine derivative
* Therapeutic category: 2259 2590
* ATC code: R03AC14 R03CC13
* Chemical structure group: DG01053
* Product (DG01053): D01360<JP>

Cross-references:
* CAS: 21898-19-1
* PubChem: 7848423
* ChEBI: 31410
* LigandBox: D01360
* J-GLOBAL: J231.434G
